Protein: BCAT2 (branched chain amino acid transaminase 2)
Species: Homo sapiens
Database: PhosphoSitePlus regulatory sites
Protein type: Amino Acid Metabolism - valine, leucine and isoleucine biosynthesis; Amino Acid Metabolism - valine, leucine and isoleucine degradation; Cofactor and Vitamin Metabolism - pantothenate and CoA biosynthesis; EC 2.6.1.42; Mitochondrial; Transferase
UniProt: O15382

Modified sites with a known effect (2):
- K44 acetylation: LQLEMTQkPHKKPGP | function: protein degradation | PMID 32467562
- K229 ubiquitylation: VGGVGNYkLGGNYGP | domain Aminotran_4 | function: protein degradation; enzymatic activity, induced | process: cell growth, induced | PMID 35663242
